Glycan: (Gal)4 (Glc)1
KEGG glycan G06642

[Properties]
  Mass: 828.7
  Composition: (Gal)4 (Glc)1

[Cross-references]
  CCSD
  GlyTouCan: G17480VM
  JCGGDB: JCGG-STR002013
